Data on one enzyme class from the literature (BRENDA) (part 2 of 2)
Reaction: UDP-D-xylose + N4-{N-acetyl-beta-D-glucosaminyl-(1,2)-alpha-D-mannosyl-(1,3)-[N-acetyl-beta-D-glucosaminyl-(1,2)-alpha-D-mannosyl-(1,6)]-beta-D-mannosyl-(1,4)-N-acetyl-beta-D-glucosaminyl-(1,4)-N-acetyl-beta-D-glucosaminyl}asparagine = UDP + N4-{N-acetyl-beta-D-glucosaminyl-(1,2)-alpha-D-mannosyl-(1,3)-[N-acetyl-beta-D-glucosaminyl-(1,2)-alpha-D-mannosyl-(1,6)]-[beta-D-xylosyl-(1,2)]-beta-D-mannosyl-(1,4)-N-acetyl-beta-D-glucosaminyl-(1,4)-N-acetyl-beta-D-glucosaminyl}asparagine

Subunits:
- primary sequence and hydrophobicity analysis of recombinant XylT; Arabidopsis thaliana [Bencur 2005]
- x * 56000, recombinant enzyme, SDS-PAGE; Zea mays [Bondili 2006]
- x * 60000, recombinant enzyme, SDS-PAGE; Arabidopsis thaliana [Bencurova 2003]
- homodimer; Arabidopsis thaliana [Schoberer 2013]

Molecular weight:
- 55000-59000 Da (gel filtration, SDS-PAGE); Glycine max [Zeng 1997]
- 56000 Da (x * 56000, recombinant enzyme, SDS-PAGE); Zea mays [Bondili 2006]
- 60000 Da (x * 60000, recombinant enzyme, SDS-PAGE); Arabidopsis thaliana [Bencurova 2003]
- 62000 Da (calculation from sequence); Arabidopsis thaliana [Strasser 2000]
- 79000 Da (calculated, 694 amino acids); Cryptococcus neoformans [Klutts 2007]
- 79000 Da (hexa-His tagged mutant N141Q, 12% SDS-PAGE); Cryptococcus neoformans [Klutts 2007]
- 90000 Da (hexa-His tagged wild-type and mutants D550A and D659A, 12% SDS-PAGE); Cryptococcus neoformans [Klutts 2007]
- 90000 Da (purified endogenous activity (serotype D), 12% SDS-PAGE and S-300 gel filtration, identity confirmed by mass spectrometry); Cryptococcus neoformans [Klutts 2007]

pH optimum:
- 6.5 (assay at); Arabidopsis thaliana [Bencurova 2003]
- 6.5-7 (recombinant mutant DELTA39 XylT); Arabidopsis thaliana [Bencur 2005]
- 6.7; Oryza sativa [Leonard 2004]
- 7; Lymnaea stagnalis, Glycine max, Arabidopsis thaliana [Mulder 1995, Zeng 1997, Pagny 2003]
- 7 (assay at); Zea mays, Arabidopsis thaliana [Bondili 2006, Kajiura 2012]

pH range:
- 6.5-8.5 (negligible activity at pH 5.0); Arabidopsis thaliana [Pagny 2003]

Temperature optimum:
- 16 °C; Oryza sativa [Leonard 2004]
- 16 °C (assay at); Arabidopsis thaliana [Bencurova 2003]
- 25 °C (assay at); Arabidopsis thaliana [Kajiura 2012]
- 37 °C (assay at); Arabidopsis thaliana, Zea mays [Pagny 2003, Bencur 2005, Bondili 2006]

Temperature range:
- low activity at 30°C; Oryza sativa [Leonard 2004]

pH stability:
- the purified enzyme is stable for prolonged periods at neutral pH and at temperatures of up to 30°C; Arabidopsis thaliana [Bencur 2005]
- 6.5-7.5 (sensitive to changes in pH of storage solution); Glycine max [Zeng 1997]

Thermal stability:
- 30 °C (the purified enzyme is stable for prolonged periods at neutral pH and at temperatures of up to 30°C); Arabidopsis thaliana [Bencur 2005]

Stability:
- the purified recombinant enzyme is not stable to a single freeze-thaw cycle; Arabidopsis thaliana [Bencurova 2003]

Storage:
- 4°C to -20° C, HEPES-buffer, pH 7.0, 10% glycerol, 0.2% Triton X-100, 1 mM dithiothreitol, 90 days, 20%; Glycine max [Zeng 1997]
- 4°C, purified recombinant enzyme, 3 weeks stable without loss of activity; Arabidopsis thaliana, Oryza sativa [Bencurova 2003, Leonard 2004]

Cloning:
- 5-kb PCR product cloned into the TOPO pCR2.1 vector and maintained in Escherichia coli DH5alpha; Cryptococcus neoformans [Klutts 2008]
- amplification of the gene with flanking regions (1.3 kb upstream of the start codon, 1 kb downstream of the gene) from serotype D (strain JEC21) genomic DNA for cloning in pCR2.1TOPO, generation of replacement cassettes for replacing endogenous CXT1p: (i) nourseothricin acetyltransferase resistance gene flanked by the CXT1p flanking regions, transformed as linear DNA in CAP67 strain, (ii) cxt1 gene lacking 3 two-thirds of the encoding sequence flanked by its flanking regions, transformed as linear DNA in JEC21 strain; Cryptococcus neoformans [Klutts 2008]
- DNA and amino acid sequence determination and analysis, expression of full length wild-type enzyme and diverse mutants in Spodoptera frugiperda Sf9 insect cells via baculovirus infection system as soluble proteins lacking the transmembrane domain, expression of the full length enzyme and enzyme fragments as GFP-fusion proteins in tobacco cells Golgi medial cisternae via Agrobacterium tumefaciens infection system for study of enzyme subcellular localization; Arabidopsis thaliana [Pagny 2003]
- DNA and amino acid sequence determination and analysis, gene is located on chromosome 8, functional expression of the enzyme in Pichia pastoris as soluble protein, secretion to the cell culture medium; Oryza sativa [Leonard 2004]
- DNA and amino acid sequence determination and analysis, genetic organization and structure, functional expression in Spodoptera frugiperda Sf21 cells using the baculovirus transfection system; Zea mays [Bondili 2006]
- expressed in Arabidopsis thaliana gux1/2/3 triple mutant and HEK-293F cells; Oryza sativa Japonica Group [Zhong 2018]
- expressed in Escherichia coli DH5alpha cells; Nicotiana benthamiana [Matsuo 2014]
- expressed in Nicotiana tabacum leaf epidermal cells; Arabidopsis thaliana [Schoberer 2013]
- expression in insect cells; Arabidopsis thaliana [Strasser 2000]
- expression of N-terminally His5-tagged enzyme in Pichia pastoris, recombinant enzyme is secreted to the medium; Arabidopsis thaliana [Bencurova 2003]
- expression of the enzyme's isolated CTS region, N-terminal 90 amino acids, and of the T and C region separately, as fusion protein with GFP in Nicotiana benthamiana leaf epidermal cells, the CT region, but not only the T or C regions, is sufficient to sustain Golgi retention without the involvement of any luminal sequences; Arabidopsis thaliana [Dirnberger 2002]
- expression of wild-type and mutant enzymes in Spodoptera frugiperda SF21 cells using the baculovirus infection system; Arabidopsis thaliana [Bencur 2005]
- from JEC21 cDNA by PCR with primers introducing C-terminal hexa-His tag, in pCR2.1 TOPO for sequencing, in pPGK (cloned between promoter and terminator of phosphoglycerate kinase) for expression in Saccharomyces cerevisiae that lacks endogenous xylosyltransferase activity; Cryptococcus neoformans [Klutts 2007]
- gene xylt, transfection of chimeric constructs via Agrobacterium tumefaciens strain C58Z707, overview; Lemna minor [Cox 2006]
- recombinant AtXYLT is expressed in insect cells; Arabidopsis thaliana [Kajiura 2012]

Purification:
- endogenous activity (2967-fold purification) from serotype D ags1delta strain: solubilisation from crude membranes with 1% Triton X-100 (on ice, 30 min), HiPrep 16/10 Q-Sepharose chromatography with NaCl gradient elution (pH 8), activity peaks were pooled and concentrated (spin, 10000 Da cut-off), HiPrep 26/60 Sephacryl S-300 gel filtration chromatography with isocratic gradient elution (pH 8), concanavalin A-Sepharose 4B chromatography with alpha-methyl-mannoside elution (incubation over night, 4°C), HiTrap DEAE chromatorgraphy with NaCl gradient elution (pH 8), alpha-(1,3)-mannobiose agarose resin affinity chromatography with NaCl gradient (pH 6.5), activity peaks were combined and concentrated, overexpressed hexa-His tagged enzyme: solubilisation, Talon Superflow cobalt metal affinity chromatography, elution with 250 mM imidazole, pH 7.5; Cryptococcus neoformans [Klutts 2007]
- recombinant N-terminally His5-tagged enzyme from Pichia pastoris cell medium by nickel chelating affinity chromatography and ultrafiltration to homogeneity; Arabidopsis thaliana [Bencurova 2003]
- subcellular fractionation; Arabidopsis thaliana [Dirnberger 2002]

Application:
- biotechnology (glycoengineering: humanized N-glycosylation in plants by knock-down of plant-specific N-glycan maturation enzymes, pharmaceutical glycoprotein production in plant); Nicotiana benthamiana [Strasser 2008]
- biotechnology (pharmaceutical protein production in plant, glycoengineering: humanized N-glycosylation in plants by knock-down of plant-specific N-glycan maturation enzymes); Medicago sativa [Sourrouille 2008]
- biotechnology (the plant is useful for expression of human monoclonal antibodies free of zoonotic pathogens, co-expression of RNAi to block beta-1,2-xylosyltransferase and alpha-1,3-fucosyltransferase prevents unwanted plant specific N-glycosylation of the recombinant antibody proteins, overview); Lemna minor [Cox 2006]
- medicine (development of diagnostic and therapeutic strategies due to importance of xylose transfer in cryptococcal biology, pathogenesis and virulence); Cryptococcus neoformans [Castle 2008]
- medicine (loss of XT1 leads to attenuation of virulence); Cryptococcus neoformans [Klutts 2008]
- medicine (the enzyme is a biomarker for myofibroblast differentiation and fibrotic development); Homo sapiens [Faust 2013]
- medicine (xylose residues within the capsule polysaccharide are important for normal host-pathogen interaction, loss of CXT1p attenuates virulence); Cryptococcus neoformans [Klutts 2008]
- synthesis (potential of maize and the beta1,2-xylosyltransferase as a production system for heterologous glycoproteins); Zea mays [Bondili 2006]

Enzyme: EC 2.4.2.38: glycoprotein 2-beta-D-xylosyltransferase.
Names used:
- beta 1,2-xylosyltransferase; Nicotiana benthamiana, Medicago sativa, Arabidopsis thaliana [Strasser 2008, Sourrouille 2008, Kajiura 2012]
- beta-1,2-xylosyltransferase; Lemna minor, Cryptococcus neoformans, Nicotiana benthamiana, Oryza sativa Japonica Group [Cox 2006, Castle 2008, Klutts 2008, Matsuo 2014, Jansing 2019, Zhong 2018]
- beta1,2-xylosyltransferase; Arabidopsis thaliana, Oryza sativa, Zea mays, Cryptococcus neoformans, Solanum lycopersicum [Bencurova 2003, Pagny 2003, Dirnberger 2002, Leonard 2004, Bencur 2005, Bondili 2006, Klutts 2008, Paulus 2011, Schoberer 2013, Takano 2015]
- CAP3 (previous name based on homology to CAP10); Cryptococcus neoformans [Klutts 2007]
- Cryptococcal xylosyltransferase; Cryptococcus neoformans [Klutts 2008]
- cryptococcus xylosyltransferase 1; Cryptococcus neoformans [Klutts 2007]
- CXT1; Cryptococcus neoformans [Castle 2008, Klutts 2007]
- Cxt1p; Cryptococcus neoformans [Castle 2008, Klutts 2007, Klutts 2008]
- CXT1p homolog (12 to 23% identity to CTX1p from Cryptococcus neoformans serotype D); Aspergillus nidulans, Neurospora crassa, Aspergillus fischeri, Aspergillus terreus, Ustilago maydis, Pyricularia grisea, Aspergillus clavatus, Aspergillus fumigatus, Fusarium graminearum, Chaetomium globosum, Coccidioides immitis [Klutts 2007]
- CXT1p homolog (group of 5 genes (CAP1, CAP5, CAP2, CAP4, CAP10) with 20 to 30% identity to CTX1p); Cryptococcus neoformans [Klutts 2007]
- RCN11; Oryza sativa [Takano 2015]
- XT-I; Homo sapiens [Faust 2013]
- XT1; Cryptococcus neoformans [Klutts 2008]
- Xt1p; Cryptococcus neoformans [Klutts 2008]
- Xyl-beta-1,2-transferase; Cryptococcus neoformans [Castle 2008]
- xylan xylosyltransferase1; Oryza sativa Japonica Group [Zhong 2018]
- xylosyltransferase I; Cryptococcus neoformans [Klutts 2008]
- xylosyltransferase-I; Homo sapiens [Faust 2013]
- XylT; Arabidopsis thaliana, Lemna minor, Zea mays, Nicotiana benthamiana, Solanum lycopersicum, Oryza sativa [Pagny 2003, Dirnberger 2002, Bencur 2005, Cox 2006, Bondili 2006, Strasser 2008, Paulus 2011, Kajiura 2012, Matsuo 2014, Schoberer 2013, Takano 2015, Jansing 2019]
- XYLT1; Homo sapiens [Faust 2013]
- XYXT1; Oryza sativa Japonica Group [Zhong 2018]

References:
[Mulder 1995] Mulder, H.; Dideberg, F.; Schachter, H.; Spronk, B.A.; De Jong-Brink, M.; Kamerling, J.P.; Vliegenthart, J.F.G. In the biosynthesis of N-glycans in connective tissue of the snail Lymnaea stagnalis of incorporation GlcNAc by beta 2GlcNAc-transferase I is an essential prerequisite for the action of beta 2GlcNAc-transferase II and beta 2Xyl-transferase (1995), Eur. J. Biochem., 232, 272-283.
[Strasser 2000] Strasser, R.; Mucha, J.; Mach, L.; Altmann, F.; Wilson, I.B.H.; Glossl, J.; Steinkellner, H. Molecular cloning and functional expression of beta 1,2-xylosyltransferase cDNA from Arabidopsis thaliana (2000), FEBS Lett., 472, 105-108.
[Zeng 1997] Zeng, Y.; Bannon, G.; Thomas, V.H.; Rice, K.; Drake, R.; Elbein, A. Purification and specificity of beta 1,2-xylosyltransferase, an enzyme that contributes to the allergenicity of some plant proteins (1997), J. Biol. Chem., 272, 31340-31347.
[Bencurova 2003] Bencurova, M.; Rendic, D.; Fabini, G.; Kopecky, E.M.; Altmann, F.; Wilson, I.B.H. Expression of eukaryotic glycosyltransferases in the yeast Pichia pastoris (2003), Biochimie, 85, 413-422.
[Pagny 2003] Pagny, S.; Bouissonnie, F.; Sarkar, M.; Follet-Gueye, M.L.; Driouich, A.; Schachter, H.; Faye, L.; Gomord, V. Structural requirements for Arabidopsis beta1,2-xylosyltransferase activity and targeting to the Golgi (2003), Plant J., 33, 189-203.
[Dirnberger 2002] Dirnberger, D.; Bencur, P.; Mach, L.; Steinkellner, H. The Golgi localization of Arabidopsis thaliana beta1,2-xylosyltransferase in plant cells is dependent on its cytoplasmic and transmembrane sequences (2002), Plant Mol. Biol., 50, 273-281.
[Leonard 2004] Leonard, R.; Kolarich, D.; Paschinger, K.; Altmann, F.; Wilson, I.B.H. A genetic and structural analysis of the N-glycosylation capabilities of rice and other monocotyledons (2004), Plant Mol. Biol., 55, 631-644.
[Bencur 2005] Bencur, P.; Steinkellner, H.; Svoboda, B.; Mucha, J.; Strasser, R.; Kolarich, D.; Hann, S.; Koellensperger, G.; Gloessl, J.; Altmann, F.; Mach, L. Arabidopsis thaliana beta1,2-xylosyltransferase: an unusual glycosyltransferase with the potential to act at multiple stages of the plant N-glycosylation pathway (2005), Biochem. J., 388, 515-525.
[Cox 2006] Cox, K.M.; Sterling, J.D.; Regan, J.T.; Gasdaska, J.R.; Frantz, K.K.; Peele, C.G.; Black, A.; Passmore, D.; Moldovan-Loomis, C.; Srinivasan, M.; Cuison, S.; Cardarelli, P.M.; Dickey, L.F. Glycan optimization of a human monoclonal antibody in the aquatic plant Lemna minor (2006), Nat. Biotechnol., 24, 1591-1597.
[Bondili 2006] Bondili, J.S.; Castilho, A.; Mach, L.; Gloessl, J.; Steinkellner, H.; Altmann, F.; Strasser, R. Molecular cloning and heterologous expression of beta1,2-xylosyltransferase and core alpha1,3-fucosyltransferase from maize (2006), Phytochemistry, 67, 2215-2224.
[Castle 2008] Castle, S.A.; Owuor, E.A.; Thompson, S.H.; Garnsey, M.R.; Klutts, J.S.; Doering, T.L.; Levery, S.B. beta1,2-Xylosyltransferase Cxt1p is solely responsible for xylose incorporation into Cryptococcus neoformans glycosphingolipids (2008), Eukaryot. Cell, 7, 1611-1615.
[Klutts 2007] Klutts, J.S.; Levery, S.B.; Doering, T.L. A beta-1,2-xylosyltransferase from Cryptococcus neoformans defines a new family of glycosyltransferases (2007), J. Biol. Chem., 282, 17890-17899.
[Klutts 2008] Klutts, J.S.; Doering, T.L. Cryptococcal xylosyltransferase 1 (Cxt1p) from Cryptococcus neoformans plays a direct role in the synthesis of capsule polysaccharides (2008), J. Biol. Chem., 283, 14327-14334.
[Strasser 2008] Strasser, R.; Stadlmann, J.; Schaehs, M.; Stiegler, G.; Quendler, H.; Mach, L.; Gloessl, J.; Weterings, K.; Pabst, M.; Steinkellner, H. Generation of glyco-engineered Nicotiana benthamiana for the production of monoclonal antibodies with a homogeneous human-like N-glycan structure (2008), Plant Biotechnol. J., 6, 392-402.
[Sourrouille 2008] Sourrouille, C.; Marquet-Blouin, E.; DAoust, M.A.; Kiefer-Meyer, M.C.; Seveno, M.; Pagny-Salehabadi, S.; Bardor, M.; Durambur, G.; Lerouge, P.; Vezina, L.; Gomord, V. Down-regulated expression of plant-specific glycoepitopes in alfalfa (2008), Plant Biotechnol. J., 6, 702-721.
[Paulus 2011] Paulus, K.E.; Mahler, V.; Pabst, M.; Kogel, K.H.; Altmann, F.; Sonnewald, U. Silencing beta1,2-xylosyltransferase in transgenic tomato fruits reveals xylose as constitutive component of IgE-binding epitopes (2011), Front. Plant Sci., 2, 42.
[Kajiura 2012] Kajiura, H.; Okamoto, T.; Misaki, R.; Matsuura, Y.; Fujiyama, K. Arabidopsis beta1,2-xylosyltransferase: substrate specificity and participation in the plant-specific N-glycosylation pathway (2012), J. Biosci. Bioeng., 113, 48-54.
[Matsuo 2014] Matsuo, K.; Kagaya, U.; Itchoda, N.; Tabayashi, N.; Matsumura, T. Deletion of plant-specific sugar residues in plant N-glycans by repression of GDP-D-mannose 4,6-dehydratase and beta-1,2-xylosyltransferase genes (2014), J. Biosci. Bioeng., 118, 448-454.
[Faust 2013] Faust, I.; Roch, C.; Kuhn, J.; Prante, C.; Knabbe, C.; Hendig, D. Human xylosyltransferase-I - a new marker for myofibroblast differentiation in skin fibrosis (2013), Biochem. Biophys. Res. Commun., 436, 449-454.
[Schoberer 2013] Schoberer, J.; Liebminger, E.; Botchway, S.W.; Strasser, R.; Hawes, C. Time-resolved fluorescence imaging reveals differential interactions of N-glycan processing enzymes across the Golgi stack in planta (2013), Plant Physiol., 161, 1737-1754.
[Takano 2015] Takano, S.; Matsuda, S.; Funabiki, A.; Furukawa, J.; Yamauchi, T.; Tokuji, Y.; Nakazono, M.; Shinohara, Y.; Takamure, I.; Kato, K. The rice RCN11 gene encodes beta1,2-xylosyltransferase and is required for plant responses to abiotic stresses and phytohormones (2015), Plant Sci., 236, 75-88.
[Jansing 2019] Jansing, J.; Sack, M.; Augustine, S.M.; Fischer, R.; Bortesi, L. CRISPR/Cas9-mediated knockout of six glycosyltransferase genes in Nicotiana benthamiana for the production of recombinant proteins lacking beta-1,2-xylose and core alpha-1,3-fucose (2019), Plant Biotechnol. J., 17, 350-361 .
[Zhong 2018] Zhong, R.; Cui, D.; Phillips, D.R.; Ye, Z.H. A novel rice xylosyltransferase catalyzes the addition of 2-O-xylosyl side chains onto the xylan backbone (2018), Plant Cell Physiol., 59, 554-565 .